Candidate Homo sapiens genes, from OCR of the figure and alias matching: TBK1, RNF166, OPTN

Caption: Adaptors of Salmonella autophagy. (A) NDP52 functions as a scaffold for the assembly of a TBK1-Sintbad-Nap1 signaling complex, transports Salmonella marked by ubiquitin (Ub) or damaged SCV membranes marked by galectin-8 into the autophagic pathway through an interaction with LC3C. (B) P62 serves as an autophagy adaptor, was recruited to ubiquitinated Salmonella targeted by autophagy. The ring finger protein 166 (RNF166) is vital for the recruitment of the autophagy adaptor p62 to ubiquitinated Salmonella. (C) OPTN recognizes ubiquitinated Salmonella and targets them for autophagy. Phosphorylation (P) of OPTN by TBK1 promotes its interaction with LC3. (D) TAX1BP1, a close homolog of NDP52, also acts as an autophagy adaptor in Salmonella autophagy. In response to membrane damage caused by bacteria, LAMTOR2 is recruited to the damaged membrane and associates with galectins. LAMTOR2 then recruits TAX1BP1 to promote the formation of autophagy.
Paper: Salmonella Interacts With Autophagy to Offense or Defense. Shu Wu, et al. Front Microbiol. 2020;11:721. PMC7188831, FIGURE 3
Pathway figure: Adaptors of Salmonella autophagy
